Reaction: 16 FADH2 (MNXM1105762) [side 1] + CoA (MNXM727276) [side 1] + 8 (9Z,12Z)-octadecadienoyl-CoA (MNXM735506) [side 2] = 16 FAD (MNXM1364149) [side 1] + 9 R group 3 Coenzyme A (MNXM162992) [side 2]
Not balanced or not checked. Transport between compartments.
Compounds:
- FADH2 (MNXM1105762; chebi:58307), C27H33N9O15P2, charge -2, SMILES CC1=CC2=C(C=C1C)N(C[C@H](O)[C@H](O)[C@H](O)COP(=O)([O-])OP(=O)([O-])OC[C@H]1O[C@@H](N3C=NC4=C3N=CN=C4N)[C@H](O)[C@@H]1O)C1=C(N2)C(=O)NC(=O)N1
- CoA (MNXM727276; chebi:57287), C21H32N7O16P3S, charge -4, SMILES CC(C)(COP(=O)([O-])OP(=O)([O-])OC[C@H]1O[C@@H](N2C=NC3=C2N=CN=C3N)[C@H](O)[C@@H]1OP(=O)([O-])[O-])[C@@H](O)C(=O)NCCC(=O)NCCS
- (9Z,12Z)-octadecadienoyl-CoA (MNXM735506; chebi:57383), C39H62N7O17P3S, charge -4, SMILES CCCCC/C=C\C/C=C\CCCCCCCC(=O)SCCNC(=O)CCNC(=O)[C@H](O)C(C)(C)COP(=O)([O-])OP(=O)([O-])OC[C@H]1O[C@@H](N2C=NC3=C2N=CN=C3N)[C@H](O)[C@@H]1OP(=O)([O-])[O-]
- FAD (MNXM1364149; chebi:57692), C27H33N9O15P2, charge 0, SMILES CC1=CC2=C(C=C1C)N(C[C@H](O)[C@H](O)[C@H](O)COP(=O)(O)OP(=O)(O)OC[C@H]1O[C@@H](N3C=NC4=C3N=CN=C4N)[C@H](O)[C@@H]1O)C1=NC(=O)NC(=O)C1=N2
- R group 3 Coenzyme A (MNXM162992; biggM:R3coa_cho)

The same reaction in each source database:
- BiGG: 2 Flavin adenine dinucleotide oxidized [mitochondrion] + 1.125 R group 3 Coenzyme A [cytosol] = 0.125 Coenzyme A [mitochondrion] + 2 Flavin adenine dinucleotide reduced [mitochondrion] + Linoelaidyl coenzyme A [cytosol]

Names: R group artificial flux

Source identifiers: BiGG ARTFR34_cho
MetaNetX MNXR142652
